Possible Drosophila melanogaster genes, matched automatically to the figure's text: cv, adp, Pep, Coa

Caption: All metabolites measured in our study for intermediary metabolism are shown in black boxes. Significantly changing (p<0.05, q<0.05) metabolites from day 1 to 5 were identified by a one-way ANOVA. The direction of change is denoted by: Red=Increasing, Light Blue=Decreasing, and Black=No significant change. Similarly temporally regulated metabolites, but those that show significant difference between Control & Venomated at day 5, are indicated by *. (a) Glycolysis/gluconeogenesis and polyol biosynthetic pathway: Although polyols increase in both treatments, sorbitol levels are significantly higher in Venomated hosts. In Venomated hosts, glycolysis is dysregulated, and the increase in lactate and alanine indicates a switch to anaerobic respiration. (b) TCA cycle: Synthesis of metabolites involved in succinate turnover (italicized) is under control of enzymes that are found only in the mitochondria. Hence the decrease in α-ketoglutarate and succinate in Venomated hosts may indicate altered mitochondrial function. Enzyme isoforms for fumarate and malate synthesis exist in the cytoplasm, and this could account for increases of these metabolites in Venomated hosts.
Paper: PARASITOID VENOM INDUCES METABOLIC CASCADES IN FLY HOSTS. Mrinalini, et al. Metabolomics. 2015 Apr;11(2):350-366. PMC5113827, F4
Pathway figure: PARASITOID VENOM INDUCES METABOLIC CASCADES IN FLY HOSTS
